A compound

## Properties
* Formula: C11H14N2
* Exact mass: 174.1157
* Mol weight: 174.24

## Classification
* Narcotics and psychotropics in Japan [br08308.html] > Narcotics by Cabinet Order Article 1 (163 substances)

The compound described above: alpha-Methyltryptamine
KEGG compound C20127
Also called: Indopan

## Cross-references
* CAS: 299-26-3
* PubChem: 135626587
